Organism: Bacillus amyloliquefaciens FZB42
Source: RegPrecise 3
Regulator type: Transcription factor
Regulation mode: activator
Size: 1 genes in 1 operons
Method: comparative genomics reconstruction; positions are relative to the first gene's start codon

Regulated operons:
Operon citM
  Site: TGAACAAAATGAACGAAA at -154 (score 4.7)
  citM (RBAM_007810): Mg(2+) Citrate transporter (TC 2.A.11.1.1)

Regulon: CitT regulon
Biological process: Citrate utilization
Effector: Citrate
Regulator family: CitB
Regulator locus tag: RBAM_007790
Regulog: CitT - Bacillales
